NUF2: innate immunity interactions
Curated in InnateDB. Organism: Homo sapiens.

ZWINT interacts with NUF2 (physical association). affinity chromatography technology, PMID 20360068; anti tag coimmunoprecipitation, epithelial cell, embryonic kidney cell line, PMID 26186194